Doxycycline
Caenorhabditis elegans, Comparative Toxicogenomics Database, MeSH D004318

Interactions in context:
- PINK-1 gene mutant form affects the susceptibility to Doxycycline (PMID 28602540)
